ZNF521: pathway-derived functional interactions
Reactome functional interaction network. Organism: Homo sapiens.

ZNF521 inhibits (-) and is acted on by [activation, inhibition] MAF, RB1, WWTR1.
ZNF521 is acted on by [activation, same complex, shared input] RUNX2.
ZNF521 is acted on by [activation] CBFB.
ZNF521 is acted on by [expression control] EP300.
ZNF521 is functionally linked, without direction, to [same complex, same reaction, shared input] POU3F1.
ZNF521 is functionally linked, without direction, to [same complex, shared input] HDAC3.
ZNF521 is functionally linked, without direction, to [same reaction] YAP1, ZEB2.